erucylphosphocholine
Homo sapiens, Comparative Toxicogenomics Database, MeSH C075010

Erucylphosphocholine results in increased activity of protein:
- CASP3 (PMID 11848499)

Effects on cell and tissue processes:
- erucylphosphocholine results in increased apoptotic process, in Neuroglia, Tumor Cells, Cultured (PMID 11848499)
